GDP-guluronate (cpd22724) in ModelSEED biochemistry

formula C16H21N5O17P2, charge -2, mass 619.0; SMILES Nc1nc2c(ncn2[C@@H]2O[C@H](COP(=O)([O-])OP(=O)([O-])OC(=O)[C@@H](O)[C@H](O)[C@@H](O)[C@@H](O)C=O)[C@@H](O)[C@H]2O)c(=O)[nH]1; InChIKey JMGRTSWUCIVEIG-OJHCZBFESA-L

MetaCyc CPD-10585

Consumed in:
- GDP-guluronate => H+ + GDP-D-mannuronate (rxn25877)
- GDP-D-mannuronate + GDP-guluronate <=> ALGINATE (rxn25878)